Complex: CYP11A1-FDX1-FDXR complex
Organism: Bos taurus
Source: CORUM 5.0

Subunits:
CYP11A1
FDX1
FDXR